LldR regulon
Acinetobacter sp. ADP1, RegPrecise 3

Biological process: Lactate utilization
Effector: L-lactate
Regulator family: GntR/Others
Regulator locus tag: ACIAD0107
Regulog: LldR - Moraxellaceae
Regulator type: Transcription factor
Regulation mode: repressor
Size: 4 genes in 1 operons
Method: comparative genomics reconstruction; positions are relative to the first gene's start codon

Regulated operons:
- lldP-lldR-lldD-dld. Sites: AATTGGTATGACCAATA at -198 (score 6); AATTGGTAATACCAATT at -93 (score 6.3). Genes: lldP (ACIAD0106): L-lactate permease; lldR (ACIAD0107): Lactate-responsive regulator LldR, GntR family; lldD (ACIAD0108): L-lactate dehydrogenase (EC 1.1.2.3); dld (ACIAD0109): D-Lactate dehydrogenase (EC 1.1.2.5).
